Regulated entity: ETV1
Type: protein
Organism: Homo sapiens
Identifier: P50549
Protein name: ETS translocation variant 1

Curated causal relations that act on it:
ATR (Serine/threonine-protein kinase ATR) stabilizes ETV1 by phosphorylation.
  Evidence (PMID 23284306; Homo sapiens): Collectively, the results described above indicate that ATR phosphorylates ETV1 and stabilizes it from proteolytic degradation.

MAPKAPK2 (MAP kinase-activated protein kinase 2) up-regulates ETV1 by phosphorylation.
  Evidence (PMID 20626350; Homo sapiens): Neverthless, some transcription factors, such as e47, er81, srf and creb are also phosphorylated by mk2

PRKACA (cAMP-dependent protein kinase catalytic subunit alpha) up-regulates ETV1 by phosphorylation at Ser334 (PTYQRRGsLQLWQFL).
  Evidence (PMID 12213813; Homo sapiens): Pka targets er81 on ser(334) in vivo. Surprisingly, phosphorylation of ser(334) severely reduces the dna-binding ability of er81 but also enhances the transactivation potential of er81. These counteractive effects of pka phosphorylation on er81-dependent transcription may cause the selective up-regulation of promoters with high but not low affinity for er81.

PRKACA (cAMP-dependent protein kinase catalytic subunit alpha) up-regulates the activity of ETV1 by phosphorylation at Ser191 (HRFRRQLsEPCNSFP).
  Evidence (PMID 12213813; Homo sapiens): The camp-dependent protein kinase a (pka) phosphorylates er81 on ser(191)/ser(216)ser(191) and ser(216), were identified, whose mutation to alanine reduces er81 activity upon erk-mapk stimulation.

RPS6K (protein family: RPS6KA5, RPS6KA4, RPS6KA3, RPS6KA2, RPS6KA1) up-regulates the activity of ETV1 by phosphorylation at Ser191 (HRFRRQLsEPCNSFP), Ser216 (PMYQRQMsEPNIPFP).
  Evidence (PMID 12213813; Homo sapiens): Here we describe that the 90-kDa ribosomal S6 kinase 1 (RSK1), a protein kinase downstream of the extracellular signal-regulated kinase (ERK) subclass of MAPKs, binds to ER81, phosphorylates it, and enhances ER81-dependent transcription. Two in vivo RSK1 phosphorylation sites within ER81, Ser(191) and Ser(216), were identified, whose mutation to alanine reduces ER81 activity upon ERK-MAPK stimulation.

RPS6KA1 (Ribosomal protein S6 kinase alpha-1) up-regulates the activity of ETV1 by phosphorylation at Ser216 (PMYQRQMsEPNIPFP), Ser191 (HRFRRQLsEPCNSFP).
  Evidence (PMID 12213813; Homo sapiens): Here we describe that the 90-kDa ribosomal S6 kinase 1 (RSK1), a protein kinase downstream of the extracellular signal-regulated kinase (ERK) subclass of MAPKs, binds to ER81, phosphorylates it, and enhances ER81-dependent transcription. Two in vivo RSK1 phosphorylation sites within ER81, Ser(191) and Ser(216), were identified, whose mutation to alanine reduces ER81 activity upon ERK-MAPK stimulation.

RPS6KA5 (Ribosomal protein S6 kinase alpha-5) up-regulates the activity of ETV1 by phosphorylation at Ser216 (PMYQRQMsEPNIPFP).
  Evidence (PMID 12213813; Homo sapiens, HEK-293T cell): Activated, overexpressed MSK1 was able to phosphorylate ER81 at Ser191 and Ser216. Mutation of these residues strongly impairs ER81-responsive promoter activity.

MAPKAPK2 (MAP kinase-activated protein kinase 2) down-regulates the activity of ETV1 by phosphorylation at Ser191 (HRFRRQLsEPCNSFP), Ser216 (PMYQRQMsEPNIPFP).
  Evidence (PMID 11551945; Neogale vison): MK2 phosphorylates ER81 in vitro within its central inhibitory domain, and overexpression of MK2 leads to increased in vivo phosphorylation of ER81. Two serine residues, ER81 amino acids 191 and 216, were identified as MK2 phosphorylation sites. MK2 suppresses basal ER81-dependent transcription